Induction, Upregulation of glucuronyltransferase activity leads to Increased, Clearance of thyroxine from serum
Key event relationship 2478, AOP-Wiki
Upstream event: Induction, Upregulation of glucuronyltransferase activity
Downstream event: Increased, Clearance of thyroxine from serum

Taxa (evidence): African clawed frog, Rattus sp., mouse

Part of:
- Upregulation of Thyroid Hormone Catabolism via Activation of Hepatic Nuclear Receptors, and Subsequent Adverse Neurodevelopmental Outcomes in Mammals (AOP 8)
- Enhanced hepatic clearance of thyroid hormones leading to thyroid follicular cell adenomas and carcinomas in the rat and mouse (AOP 162)
- Hepatic nuclear receptor activation leading to altered amphibian metamorphosis (AOP 194)
- AhR activation in the liver leading to Subsequent Adverse Neurodevelopmental Outcomes in Mammals (AOP 458)